Organism: Homo sapiens

Receptors in cell-cell communication lists:
- MTNR1A (Melatonin receptor type 1A): listed by CellChatDB v2, CellPhoneDB v5; Melatonin signalling; non-protein signaling; Signaling by Melatonin; ligand-receptor; PMID 26484897
- MTNR1B (Melatonin receptor type 1B): listed by CellChatDB v2, CellPhoneDB v5; Melatonin signalling; non-protein signaling; Signaling by Melatonin; ligand-receptor; PMID 26484897

Ligand: Melatonin (made or released through ASMT)